Reaction: H2O + H-KVATVQSKMSD-NH2 <-> H-SKMSD-NH2 + H-KVATVQ-OH (SABIO-RK)

SARS coronavirus: SARS coronavirus main proteinase (EC 3.4.22.69), rep (P0C6X7), 1a (P0C6U8), 1a (P0C6U8), rep (P0C6X7). Source: Evaluation of peptide-aldehyde inhibitors using R188I mutant of SARS 3CL protease as a proteolysis-resistant mutant (PMID 18845442).
  - H2O + H-KVATVQSKMSD-NH2 => H-SKMSD-NH2 + H-KVATVQ-OH
  values for mutant R188I 3CLpro (aa 3241-3546), pH 7.5, 37.0 °C: Km(H-KVATVQSKMSD-NH2) 5.05e-05 M, kcat(H-KVATVQSKMSD-NH2) 455 s^-1, kcat/Km(H-KVATVQSKMSD-NH2) 9.1e+06 M^-1 s^-1